Regulon: Fur regulon
Organism: Desulfovibrio salexigens DSM 2638
Source: RegPrecise 3
Regulator type: Transcription factor
Regulation mode: repressor
Size: 35 genes in 20 operons
Method: comparative genomics reconstruction; positions are relative to the first gene's start codon
Biological process: Iron homeostasis
Effector: Iron ion, (Fe2+)
Regulator family: FUR
Regulator locus tag: Desal_0460, Desal_3797, Desal_0108
Regulog: Fur - Desulfovibrionales

Regulated operons:
- Desal_2081-Desal_2082-Desal_2083-Desal_2084-Desal_2085-Desal_2086. Sites: ATGCAATTGAAATTCAC at -123 (score 4.5); TTGAAATTCACAATCAA at -117 (score 5.2). Genes: Desal_2081: hypothetical protein; Desal_2082: MotA/TolQ/ExbB proton channel; Desal_2083: MotA/TolQ/ExbB proton channel; Desal_2084: Biopolymer transport protein ExbD/TolR; Desal_2085: TonB family protein; Desal_2086: Tetratricopeptide domain protein.
- fld. Sites: TTGATATTGACTTTGAA at -82 (score 4.9); TTGACTTTGAATTTCAC at -76 (score 5.3); TTGAATTTCACTCTCAC at -70 (score 4.7). Genes: fld (Desal_0805): Flavodoxin, iron-repressed.
- feoA. Site: CTGACTTTAAATTTCAA at -22 (score 4.7). Genes: feoA (Desal_2172): ferrous iron transporter component feoA.
- hdd. Site: TTGACAATCATTTTCGA at -76 (score 5.1). Genes: hdd (Desal_1904): GAF domain/HD domain protein.
- gdp. Sites: ATGAATTTCGAAATCAA at -234 (score 4.7); TTGATATTGACATTCGT at -128 (score 4.9); TTGACATTCGTTTTCAT at -122 (score 5.2). Genes: gdp (Desal_0110): diguanylate cyclase.
- Desal_3096. Sites: TTGACACTGAAAATCAT at -61 (score 4.9); CTGAAAATCATTTTCAC at -55 (score 5.1). Genes: Desal_3096: hypothetical protein.
- feoA-feoB. Sites: TTGAGATTGACTTTCAA at -124 (score 5.3); TTGAAAATGCTATTCAT at -51 (score 4.9); ATGCTATTCATATTCAT at -45 (score 4.9). Genes: feoA (Desal_1569): ferrous iron transport protein A; feoB (Desal_1570): ferrous iron transport protein B.
- Desal_3268. Sites: TTGAATTCGATTTTGAT at -98 (score 4.6); TTGATTTTGAAGTTTAT at -74 (score 4.6). Genes: Desal_3268: 2,5-didehydrogluconate reductase.
- Desal_1878-Desal_1877-Desal_1876-Desal_1875. Sites: TTGACCATGAATATCAA at -51 (score 4.7); ATGAATATCAAAATCAA at -45 (score 5.1). Genes: Desal_1878: TonB-dependent receptor; Desal_1877: Methyltransferase type 12; Desal_1876: ABC-type nitrate/sulfonate/bicarbonate transport systems periplasmic components-like protein; Desal_1875: binding-protein-dependent transport systems inner membrane component.
- Desal_1504-Desal_1503. Sites: TTGAAAATTAATTTCAT at -129 (score 5.2); ATTAATTTCATTTTCTT at -123 (score 4.6); TTGACATTGATTTTCAA at -67 (score 5.7). Genes: Desal_1504: ferrous ion transport protein A; Desal_1503: ferrous iron transport protein B.
- Desal_0460. Sites: ATGAAAATGGATTTCAT at 0 (score 5.1); ATGGATTTCATTTTCGA at 6 (score 4.6). Genes: Desal_0460: ferric uptake regulator, Fur family.
- Desal_0451. Sites: TTGAAATTGAAATTCTT at -65 (score 5.3); TTGAAATTCTTTTTCAT at -59 (score 5.4). Genes: Desal_0451: TonB-dependent receptor.
- fur. Sites: TTGAGTTTCAATTGCAG at -117 (score 4.5); TTGACAATGATTATCAC at -68 (score 5.2). Genes: fur (Desal_0108): Ferric uptake regulator, Fur family.
- feoA-feoB-Desal_0113-Desal_0114. Sites: ATGAAAACGAATGTCAA at -164 (score 4.6); TTGATTTCGAAATTCAT at -52 (score 4.9). Genes: feoA (Desal_0111): FeoA family protein; feoB (Desal_0112): ferrous iron transport protein B; Desal_0113: hypothetical protein; Desal_0114: hypothetical protein.
- fur. Site: TTGACATCGGTCTTCAA at -74 (score 4). Genes: fur (Desal_3797): Ferric uptake regulator, Fur family.
- pep. Sites: TTTAAATTCAAAATCAA at -223 (score 4.8); TTCAAAATCAATATTTA at -217 (score 3.8); ATCATAATCTTTATCAT at -136 (score 4.4). Genes: pep (Desal_0032): metalloprotease, iron-related.
- copA. Sites: AAGATTTTCACTGTCAC at -191 (score 4); TTGATTCTTAATATCAA at -68 (score 4.4). Genes: copA (Desal_0634): Lead, cadmium, zinc and mercury transporting ATPase (EC 3.6.3.3) (EC 3.6.3.5); Copper-translocating P-type ATPase (EC 3.6.3.4).
- Desal_2558-Desal_2559-Desal_2560. Site: TCGAAAATCGTTTTCAA at -77 (score 4.5). Genes: Desal_2558: ATPase associated with various cellular activities AAA_3; Desal_2559: hypothetical protein; Desal_2560: hypothetical protein.
- Desal_1558. Site: TTGAGAATAATTAGCAG at -131 (score 3.9). Genes: Desal_1558: mercuric transport protein periplasmic component.
- Desal_1879. Sites: CTGATATTGACTTTCAA at -71 (score 5.2); TTGACTTTCAATCTCTG at -65 (score 4.4); ATTAATATCAAAATAAC at -29 (score 3.5). Genes: Desal_1879: transcriptional regulator, AraC family.
